Regulator: quizartinib
Type: chemical
Organism: Homo sapiens
Identifier: CHEBI:90217

Targets:
- quizartinib (chemical) down-regulates FLT3 by chemical inhibition. Other
- quizartinib (chemical) down-regulates the activity of FLT3 by chemical inhibition. PMID 22037378, PMID 19754199
- quizartinib (chemical) down-regulates the activity of KIT by chemical inhibition. PMID 22037378